Pathway: ADP-L-glycero-beta-D-manno-heptose biosynthesis
Organism: Azotobacter vinelandii (strain DJ / ATCC BAA-1303)

Class: Nucleotide-sugar biosynthesis

Sub-pathway: ADP-L-glycero-beta-D-manno-heptose from D-glycero-beta-D-manno-heptose 7-phosphate
Step 1 of 4: Bifunctional protein HldE, gene hldE (Avin_44680), UniProt C1DGT9, EC 2.7.1.167, 2.7.7.70
  D-glycero-beta-D-manno-heptose 7-phosphate + ATP = D-glycero-beta-D-manno-heptose 1,7-bisphosphate + ADP + H(+) [RHEA:27473]
  D-glycero-beta-D-manno-heptose 1-phosphate + ATP + H(+) = ADP-D-glycero-beta-D-manno-heptose + diphosphate [RHEA:27465]
  Function: Catalyzes the phosphorylation of D-glycero-D-manno-heptose 7-phosphate at the C-1 position to selectively form D-glycero-beta-D-manno-heptose-1,7-bisphosphate.
  Function: Catalyzes the ADP transfer from ATP to D-glycero-beta-D-manno-heptose 1-phosphate, yielding ADP-D-glycero-beta-D-manno-heptose.
  Evidence for the pathway: by sequence model
Step 3 of 4: Bifunctional protein HldE, gene hldE (Avin_44680), UniProt C1DGT9, EC 2.7.1.167, 2.7.7.70
  D-glycero-beta-D-manno-heptose 7-phosphate + ATP = D-glycero-beta-D-manno-heptose 1,7-bisphosphate + ADP + H(+) [RHEA:27473]
  D-glycero-beta-D-manno-heptose 1-phosphate + ATP + H(+) = ADP-D-glycero-beta-D-manno-heptose + diphosphate [RHEA:27465]
  Function: Catalyzes the phosphorylation of D-glycero-D-manno-heptose 7-phosphate at the C-1 position to selectively form D-glycero-beta-D-manno-heptose-1,7-bisphosphate.
  Function: Catalyzes the ADP transfer from ATP to D-glycero-beta-D-manno-heptose 1-phosphate, yielding ADP-D-glycero-beta-D-manno-heptose.
  Evidence for the pathway: by sequence model
